A human disease entry

[Pathogens]
  Sandfly fever Naples virus

This disease is Sandfly fever.
KEGG disease H02164
Category: Viral infectious disease

Sandfly fever is an infectious disease caused by Sandfly fever Naples virus (SFNV), a phlebovirus in the order Bunyavirales of -ssRNA viruses, and transmitted by biting midges and mosquitoes. SFNV was first isolated in 1943 in Italy.

[Parent group]
  Arthropod-borne viral fever

[Classification]
  Human diseases in ICD-11 classification > 01 Certain infectious or parasitic diseases > Certain arthropod-borne viral fevers > 1D45  Sandfly fever
  Genome-based classification of infectious diseases > Viral infections > Infections caused by -ssRNA viruses

[Cross-references]
  ICD-11: 1D45

[References]
  Brett-Major DM and Claborn DM. Sand fly fever: what have we learned in one hundred years? Mil Med 174:426-31 (2009) doi:10.7205/milmed-d-01-7508
  Dionisio D et al. Epidemiological, clinical and laboratory aspects of sandfly fever. Curr Opin Infect Dis 16:383-8 (2003) doi:10.1097/01.qco.0000092808.64370.fa
